L-cysteine biosynthesis in Helicobacter pylori (strain ATCC 700392 / 26695) (Campylobacter pylori)

Class: Amino-acid biosynthesis

Sub-pathway: L-cysteine from L-serine
Step 1 of 2: Serine acetyltransferase, gene cysE (HP_1210), UniProt P71405, EC 2.3.1.30
  L-serine + acetyl-CoA = O-acetyl-L-serine + CoA [RHEA:24560]
  Location: Cytoplasm
Step 2 of 2: Cysteine synthase, gene cysM (HP_0107), UniProt P56067, EC 2.5.1.47
  O-acetyl-L-serine + hydrogen sulfide = L-cysteine + acetate [RHEA:14829]
  Cofactors: pyridoxal 5'-phosphate
